MNXR96436: Calcium (Ca+2) transport via diffusion (extracellular to periplasm)

Reaction: Ca(2+) [side 1] = Ca(2+) [side 2]
Mass and charge balanced. Transport between compartments.
Compounds:
- Ca(2+) (MNXM128; chebi:29108), Ca, charge 2, SMILES [Ca+2]
EC numbers: 3.6.3.8 (Transferred entry: 7.2.2.10)

The same reaction in each source database:
- BiGG CA2t (Calcium (Ca+2) transport via diffusion (extracellular to periplasm)): Calcium [cytosol] = Calcium [extracellular]
- BiGG CA2t2pp (Calcium (Ca+2) transport out via proton antiport (periplasm)): Calcium [periplasm] = Calcium [cytosol]
- BiGG CA2tex (Calcium (Ca+2) transport via diffusion (extracellular to periplasm)): Calcium [periplasm] = Calcium [extracellular]
- BiGG EX_ca2_e (Calcium exchange): Calcium [model boundary] = Calcium [extracellular]
- BiGG SK_ca2_c (Sink ca2): Calcium [model boundary] = Calcium [cytosol]
- MetaCyc TRANS-RXN-144: Ca2+ [inside] <=> Ca2+ [outside]
- Rhea 29671: Ca(2+)(in) = Ca(2+)(out)
- SABIO-RK 12376: Ca2+ [inside] <=> Ca2+ [outside]
- ModelSEED rxn08186 (calcium (Ca+2) transport via diffusion (extracellular to periplasm); CA2tex; TRANS-RXN0-497.cp; TRANS-RXNBWI-115627.ce; calcium (Ca+2) transport via diffusion): Ca2+ [inside] = Ca2+ [outside]
- ModelSEED rxn29058 (TRANS-RXN0-497.cp; TRANS-RXNBWI-115627.ce; calcium (Ca+2) transport via diffusion): Ca2+ [inside] = Ca2+ [outside]
- ModelSEED rxn29529 (TRANS-RXNBWI-115627.ce; TRANS-RXN0-497.cp; calcium (Ca+2) transport via diffusion): Ca2+ [outside] = Ca2+ [inside]
- VMH CA2t: calcium(2+) [extracellular] => calcium(2+) [cytosol]
- VMH CA2tex: calcium(2+) [extracellular] => calcium(2+) [periplasm]
